iECIAI39_1322: Reactions with no subsystem
Organism: Escherichia coli IAI39
30 reactions and 25 genes.

1. Sucrose hydrolyzing enzyme, EC 3.2.1.26, 3.2.1.10, 2.4.1.9, 2.4.1.10, 3.2.1.48, 3.2.1.20, 2.4.1.4
   H2O + Sucrose C12H22O11 -> D-Fructose + D-Glucose  (cytosol)
   Genes: scrB

2. 6 deoxy 5 ketofructose 1 phosphate synthase 2 (from fdp), EC 2.2.1.11
   D-Fructose 1,6-bisphosphate + Methylglyoxal -> 6-deoxy-5-ketofructose 1-phosphate + Glyceraldehyde 3-phosphate  (cytosol)
   Genes: fbp2

3. Nucleoside-triphosphatase (UTP), EC 3.6.1.39, 3.6.1.5, 3.1.3.2, 3.6.1.15
   H2O + UTP -> H+ + Phosphate + UDP  (cytosol)
   Genes: ntpd2

4. LPS heptose kinase II (LPS core synthesis)
   ATP + Heptosyl-phospho-heptosyl-heptosyl-kdo2-lipidA -> ADP + H+ + Phospho-heptosyl-phospho-heptosyl-heptosyl-kdo2-lipidA  (cytosol)
   Genes: rfaY

5. Glucosyltransferase II (LPS core synthesis)
   Galactosyl-glucosyl-inner core oligosaccharide lipid A + UDPglucose -> Glucosyl-galactosyl-glucosyl-inner core oligosaccharide lipid A + H+ + UDP  (cytosol)
   Genes: rfaI

6. Glucosyltransferase III (LPS core synthesis)
   Glucosyl-galactosyl-glucosyl-inner core oligosaccharide lipid A + UDPglucose -> Glucosyl-glucosyl-galactosyl-glucosyl-inner core oligosaccharide lipid A + H+ + UDP  (cytosol)
   Genes: waaW

7. N-Acetylneuraminate pyruvate-lyase, EC 2.5.1.56
   N-Acetyl-D-mannosamine + H2O + Phosphoenolpyruvate -> N-Acetylneuraminate + Phosphate  (cytosol)
   Genes: neuB

8. CTP:N-acylneuraminate cytidylyltransferase, EC 2.7.7.43
   N-Acetylneuraminate + CTP -> CMP-N-acetylneuraminate + Diphosphate  (cytosol)
   Genes: neuA

9. Acyl-CoA dehydrogenase (hexadecanoyl-CoA)
   Nicotinamide adenine dinucleotide + Palmitoyl-CoA (n-C16:0CoA) -> H+ + Trans-Hexadec-2-enoyl-CoA + Nicotinamide adenine dinucleotide - reduced  (cytosol)
   Genes: fadE

10. Histidase r, EC 4.3.1.3
   L-Histidine -> Ammonium + Urocanate  (cytosol)
   Genes: hutH

11. Imidazolonepropionase, EC 3.5.2.7
   4-Imidazolone-5-propanoate + H2O -> N-Formimidoyl-L-glutamate + H+  (cytosol)
   Genes: hutI

12. Formimidoylglutamase, EC 3.5.3.8
   N-Formimidoyl-L-glutamate + H2O + H+ -> Formamide + L-Glutamate  (cytosol)
   Genes: hutG

13. Nicotinate D-ribonucleotide synthase (ATP), EC 2.7.1.173
   ATP + Nicotinate D-ribonucleoside -> ADP + H+ + Nicotinate D-ribonucleotide  (cytosol)
   Genes: ECIAI39_3052 or ECIAI39_3048 or ECIAI39_3051

14. Lysine 2,3-aminomutase, EC 5.4.3.2
   L-Lysine -> (3S)-3,6-Diaminohexanoate  (cytosol)
   Genes: yjeK

15. URFGTT, EC 2.1.1.163, 2.1.1.201
   2-Octaprenyl-6-methoxy-1,4-benzoquinone + S-Adenosyl-L-methionine -> 2-Octaprenyl-3-methyl-6-methoxy-1,4-benzoquinone + S-Adenosyl-L-homocysteine + H+  (cytosol)
   Genes: ubiE

16. L-sorbosone dehydrogenase
   Nicotinamide adenine dinucleotide phosphate + D-Sorbitol 6-phosphate -> H+ + Nicotinamide adenine dinucleotide phosphate - reduced + Sorbose 1-phosphate  (cytosol)
   Genes: ECIAI39_4412

17. Acyl-CoA dehydrogenase (decanoyl-CoA), EC 1.3.99.3
   Decanoyl-CoA (n-C10:0CoA) + Nicotinamide adenine dinucleotide -> Trans-Dec-2-enoyl-CoA + H+ + Nicotinamide adenine dinucleotide - reduced  (cytosol)
   Genes: fadE

18. Acyl-CoA dehydrogenase (dodecanoyl-CoA)
   Dodecanoyl-CoA (n-C12:0CoA) + Nicotinamide adenine dinucleotide -> Trans-Dodec-2-enoyl-CoA + H+ + Nicotinamide adenine dinucleotide - reduced  (cytosol)
   Genes: fadE

19. Acyl-CoA dehydrogenase (hexanoyl-CoA), EC 1.3.1.44
   H+ + Trans-Hex-2-enoyl-CoA + Nicotinamide adenine dinucleotide - reduced -> Hexanoyl-CoA (n-C6:0CoA) + Nicotinamide adenine dinucleotide  (cytosol)
   Genes: fadE

20. Acyl-CoA dehydrogenase (octanoyl-CoA), EC 1.3.99.3
   Nicotinamide adenine dinucleotide + Octanoyl-CoA (n-C8:0CoA) -> H+ + Nicotinamide adenine dinucleotide - reduced + Trans-Oct-2-enoyl-CoA  (cytosol)
   Genes: fadE

21. Acyl-CoA dehydrogenase (tetradecanoyl-CoA), EC 1.3.99.3
   Nicotinamide adenine dinucleotide + Tetradecanoyl-CoA (n-C14:0CoA) -> H+ + Nicotinamide adenine dinucleotide - reduced + Trans-Tetradec-2-enoyl-CoA  (cytosol)
   Genes: fadE

22. Nicotinamide ribonucleotide phosphohydrolase, EC 3.1.3.5, 3.1.3.-
   H2O + NMN -> Phosphate + N Ribosylnicotinamide  (cytosol)
   Genes: ECIAI39_3052 or ECIAI39_3048 or ECIAI39_3051

23. Raffinose hydrolyzing enzyme, EC 3.2.1.26
   H2O + Raffinose C18H32O16 -> D-Fructose + Melibiose  (cytosol)
   Genes: ECIAI39_2966

24. 3-hydroxyisobutyryl-CoA hydrolase, EC 3.1.2.4
   (S)-3-Hydroxyisobutyryl-CoA + H2O -> 3-Hydroxy-2-methylpropanoate + Coenzyme A + H+  (cytosol)
   Genes: ECIAI39_4672

25. (S)-Malate:(acceptor) oxidoreductase, EC 1.1.5.4
   Flavin adenine dinucleotide oxidized + L-Malate -> Flavin adenine dinucleotide reduced + Oxaloacetate  (cytosol)
   Genes: mqo

26. S-adenosylmethione:2-demethylmenaquinone methyltransferase
   2-Demethylmenaquinone 8 + S-Adenosyl-L-methionine -> S-Adenosyl-L-homocysteine + H+ + Menaquinone 8  (cytosol)
   Genes: ubiE

27. Phenylpyruvate:oxygen oxidoreductase (hydroxylating,decarboxylating), EC 1.13.11.27
   O2 + Phenylpyruvate -> 2-Hydroxyphenylacetate + CO2  (cytosol)
   Genes: ECIAI39_4673

28. Cellobiose transport via PEP:Pyr PTS
   Cellobiose [extracellular space] + Phosphoenolpyruvate [cytosol] -> 6-Phospho-beta-D-glucosyl-(1,4)-D-glucose [cytosol] + Pyruvate [periplasm]
   Genes: ECIAI39_1833

29. Beta-fructofuranosidase, EC 3.2.1.26
   H2O + Sucrose 6-phosphate -> D-Fructose + D-Glucose 6-phosphate  (cytosol)
   Genes: ECIAI39_2966

30. 2,3-dehydroadipyl-CoA hydratase, EC 4.2.1.17
   2,3-dehydroadipyl-CoA + H2O -> (3S)-3-Hydroxyadipyl-CoA  (cytosol)
   Genes: fadB or fadJ